Pathway figure: Ponciri Fructus Immaturus ethanol extract attenuates septic shock through inhibition of the STAT1 signaling pathway
Paper: Ponciri Fructus Immaturus ethanol extract attenuates septic shock through inhibition of the STAT1 signaling pathway. Yo Sep Hwang, et al. Front Nutr. 2022;9:988309. PMC9520981, F6
Automatic matches of the figure's words to Homo sapiens gene names (unchecked): IRF6, NFKBIA, NFKB1, STAT1, TNF, IL6, IL13, IL18, NOS2, ISYNA1

Caption: The possible inhibitory pathways of PFIE in sepsis.
